Reaction: calciol (MNXM1364326) + [Reduced NADPH---hemoprotein reductase] (MNXM728239) + O2 (MNXM735438) = calcidiol (MNXM1371240) + [Oxidized NADPH---hemoprotein reductase] (MNXM729103) + H2O (WATER)
Not balanced or not checked.
Compounds:
- calciol (MNXM1364326; chebi:28940), C27H44O, charge 0, SMILES C=C1CC[C@H](O)C/C1=C/C=C1\CCC[C@]2(C)[C@@H]([C@H](C)CCCC(C)C)CC[C@@H]12
- [Reduced NADPH---hemoprotein reductase] (MNXM728239; keggC:C03024)
- O2 (MNXM735438; chebi:15379), O2, charge 0, SMILES O=O
- calcidiol (MNXM1371240; chebi:17933), C27H44O2, charge 0, SMILES C=C1CC[C@H](O)C/C1=C/C=C1\CCC[C@]2(C)[C@@H]([C@H](C)CCCC(C)(C)O)CC[C@@H]12
- [Oxidized NADPH---hemoprotein reductase] (MNXM729103; keggC:C03161)
- H2O (WATER; mnx:WATER), H2O, charge 0, SMILES [H]O[H]

The same reaction in each source database:
- KEGG: Calcidiol + [Oxidized NADPH---hemoprotein reductase] + H2O <=> Vitamin D3 + [Reduced NADPH---hemoprotein reductase] + Oxygen

Names: calciol,NADPH-hemoprotein reductase:oxygen oxidoreductase (25-hydroxylating); vitamin D 25-hydroxylase
EC numbers: 1.14.14.24 (vitamin D 25-hydroxylase)
Source identifiers: KEGG R03611
MetaNetX MNXR148263
